Pathway figure: Barriers and Facilitators in the Uptake of Integrated Care Pathways for Older Patients by Healthcare Professionals: A Qualitative Analysis of the French National “Health Pathway of Seniors for Preserved Autonomy” Pilot Program
Paper: Barriers and Facilitators in the Uptake of Integrated Care Pathways for Older Patients by Healthcare Professionals: A Qualitative Analysis of the French National “Health Pathway of Seniors for Preserved Autonomy” Pilot Program. Lorette Averlant, et al. Int J Integr Care. 2021 Apr-Jun;21(2):7. PMC8064286, F1
Candidate Homo sapiens genes, from OCR of the figure and alias matching: HPS1, FER

Caption: A schematic diagram of the two-phase study. In the first stage, six qualitative studies were carried out with four different HCP categories; in the second stage, the data were summarized.HP = hospital physician; FP = family physician; CPh = community pharmacist; N = Nurse; PDP = personalized drug plan; PFP = personalized frailty plan.
